Organism: Rattus norvegicus
Source: CORUM 5.0

Subunits:
- App
- Grin1
- Grin2a

Complex: App695-Grin1-Grin2a complex